Organism: Homo sapiens

Receptors in cell-cell communication lists:
1. TRPC6 (Short transient receptor potential channel 6): listed by MetaLinksDB; metabolite activation; score 925

Ligand: DG(18:0/18:0/0:0)